Caption: HR pathways and their regulation by MMR proteins. HR is initiated with the resection of a DSB (black DNA stretch) to create 3′ ssDNA ends, which then form nucleoprotein filaments by binding to Rad51. One of the 3′ ssDNA tails then invades homologous dsDNA (blue DNA stretch) and anneals to the complimentary strand, thereby displacing the other strand, which forms a D-loop (or displacement loop). (A) In the DSBR pathway, this is followed by branch migration (extension of the annealed regions), which facilitates capture of the second 3′ end of the broken chromosome to generate a dHJ intermediate, which can be resolved into CO or NCO products (arrows indicate the direction of resolution of the HJs in the examples shown). (B) In the SDSA pathway, second end capture does not occur and instead the Holliday junction is disassembled after DNA synthesis is initiated from the 3′ end. The two ends of the broken DNA molecule then anneal to each other and further DNA synthesis occurs to recover the missing information, followed by ligation, to repair the break. This pathway does not yield CO events. (C) When a DSB is formed between repetitive sequences, repair occurs via the SSA pathway. In SSA, resected DNA anneals at complementary sequences. Overhanging 3′ flaps are clipped, allowing DNA synthesis and ligation to repair the DSB by deleting sequences between the repeats. In all pathways, stages at which mismatches may arise as a result of divergent sequences attempting to recombine are highlighted in yellow. At each of these highlighted stages, MMR proteins will bind to the mismatches, providing the opportunity to promote anti-recombination or MMR.
Paper: Understanding how mismatch repair proteins participate in the repair/anti-recombination decision. Ujani Chakraborty, et al. FEMS Yeast Res. 2016 Sep 1;16(6):fow071. PMC5976031, F3
Pathway figure: HR pathways and their regulation by MMR proteins
